Pathway: AMP biosynthesis via de novo pathway
Organism: Brucella melitensis biotype 1 (strain ATCC 23456 / CCUG 17765 / NCTC 10094 / 16M)

Class: Purine metabolism

Sub-pathway: AMP from IMP
Step 1 of 2: Adenylosuccinate synthetase, gene purA (BMEI0351), UniProt P65878, EC 6.3.4.4
  IMP + L-aspartate + GTP = N(6)-(1,2-dicarboxyethyl)-AMP + GDP + phosphate + 2 H(+) [RHEA:15753]
  Cofactors: Mg(2+)
  Location: Cytoplasm
  Evidence for the pathway: by sequence model
